Relations of Homo sapiens GSX1 in Comparative Toxicogenomics Database, through Pathway Commons

GSX1 is affected by Resveratrol [PMID 23557933]; benzo[a]pyrene [PMID 27901495]; entinostat [PMID 27188386]; paracetamol [PMID 22230336]; progesterone [PMID 18070364].